MNXR144816: gly-asp-L transport via proton symport

Reaction: PMF (MNXM01) [side 1] + glycyl-L-aspartate (MNXM731366) [side 1] = PMF (MNXM01) [side 2] + glycyl-L-aspartate (MNXM731366) [side 2]
Mass and charge balanced. Transport between compartments.
Compounds:
- PMF (MNXM01; mnx:PMF), H, charge 1, SMILES [H+]
- glycyl-L-aspartate (MNXM731366; chebi:191204), C6H9N2O5, charge -1, SMILES [NH3+]CC(=O)N[C@@H](CC(=O)[O-])C(=O)[O-]

The same reaction in each source database:
- ModelSEED rxn12608 (gly-asp-L transport via proton symport): H+ [outside] + gly-asp-L [outside] = H+ [inside] + gly-asp-L [inside]
